Reactions and enzymes of one metabolic pathway
- 2'-hydroxyisoflavone reductase (EC 1.3.1.45): 2',7-dihydroxy-4',5'-methylenedioxyisoflavone + NADPH = (3R)2',7-dihydroxy-dihydro-4',5'-methylenedioxyisoflavone + NADP+
   note: natural substrates
   ids: KEGG R07751; MetaCyc RXN-3766; BRENDA BS258567
- pterocarpan synthase (EC 4.2.1.139): (3R,4R)-3-(6-hydroxy-1,3-benzodioxol-5-yl)-3,4-dihydro-2H-chromene-4,7-diol = (-)-maackiain + H2O
   note: natural substrates
   ids: MetaCyc RXN-13700
- (3R)-2'-hydroxyisoflavanone reductase (EC 1.1.1.348): (3R,4R)-3-(6-hydroxy-1,3-benzodioxol-5-yl)-3,4-dihydro-2H-chromene-4,7-diol + NADP+ = (3R)-sophorol + NADPH + H+
   note: natural substrates
   ids: MetaCyc RXN-3768
- isoflavone 3'-hydroxylase (EC 1.14.14.88): formononetin + dioxygen + reduced [NADPH-hemoprotein reductase] = calycosin + H2O + oxidized [NADPH-hemoprotein reductase]
   note: A heme-thiolate protein (P-450). Also acts on |FRAME: BIOCHANIN-A| and other isoflavones with a 4'-methoxy group. Involved in the biosynthesis of the pterocarpin phytoalexins |FRAME: CPD-3402| and |FRAME: CPD-3631|.; natural substrates, generic, protein
   ids: MetaCyc RXN-3762
- pseudobaptigenin synthase (EC 1.14.19.63): calycosin + reduced [NADPH-hemoprotein reductase] + dioxygen = pseudobaptigenin + oxidized [NADPH-hemoprotein reductase] + H2O
   note: natural substrates, generic, protein
   ids: MetaCyc RXN-3763
- 4'-methoxyisoflavone 2'-hydroxylase (EC 1.14.14.89): pseudobaptigenin + reduced [NADPH-hemoprotein reductase] + dioxygen = 2'-hydroxypseudobaptigenin + oxidized [NADPH-hemoprotein reductase] + H2O
   note: natural substrates, generic, protein
   ids: MetaCyc RXN-3765
Gene names in square brackets are Swiss-Prot proteins with that EC number.

Pathway: (-)-maackiain biosynthesis (MetaCyc pathway; reactions matched in BKMS-react)